A mathematical model
Converted automatically from a diagram. The converter did not recognize some arrows, so a reaction below may stand for an inhibition or another kind of link.

Compartments: Liver (size 1); Cholesterol pool (size 1); Conversion (size 1); default (size 1)

Species
- ab550: symbol species_0; in default; initial 0
- Remnant receptor: symbol species_1; in Liver; initial 0; InterPro IPR038003. "The chylomicron remnant receptor accepts apoE as a ligand. Chylomicron remnants are removed from the circulation exclusively by the liver, probably because these large complexes can penetrate the unique sinusoidal vascular space. The multifunctional, α2-macroglobulin/LDL receptor-related protein (LRP) is the chylomicron remnant receptor" [https://doi.org/10.1016/B978-1-4160-6189-2.00072-X]
- ab814: symbol species_2; in default; initial 0
- IDL: symbol species_3; in default; initial 0; CHEBI:132933. Itermediate-density lipoprotein (IDL), physiologically a short lived species, containd around equimolar amounts of cholesterol and Triglycerides (TG).
- E [default]: symbol species_4; initial 0; UniProt P02649 APOE. AKA APo E, a ligand for receptor mediated endocytosis.
- Nuclear hormone receptors
(involved in sterol metabolism): symbol species_5; in default; initial 0
- Cell: symbol species_6; in Cholesterol pool; initial 0. ~ 80% of circulation cholesterol is produces endogenously by liver and extrahepatic tissues.
- HDL2: symbol species_7; in default; initial 0
- Vit. D pathway: symbol species_8; in default; initial 0
- B100 [default]: symbol species_9; initial 0; UniProt P04114 APOB. "Apoprotein B100 (ApoB-100) is embedded in the outer phospholipid layer of LDL particles." [https://en.wikipedia.org/wiki/LDL_receptor] Synthesized in liver.
- 43.1.5: symbol species_10; in default; initial 0; OMIM:603813. Autosomal recessive hypercholesterolemia (ARH)
- E [default]: symbol species_11; initial 0; UniProt P02649 APOE. AKA APo E, a ligand for receptor mediated endocytosis.
- Cholesterol [default]: symbol species_12; initial 0; CHEBI:16113
- Chyclomicron: symbol species_13; in default; initial 0
- Cyclic fatty acids: symbol species_14; in default; initial 0; CHEBI:59238
- e2a67: symbol species_15; in default; initial 0
- Bile Acids: symbol species_16; in default; initial 0
- Intestine
: symbol species_17; in default; initial 0
- 43.1.3: symbol species_18; in default; initial 0; OMIM:144010. Familial defective apolipoprotein B (APOB)
- apo B-48 [default]: symbol species_19; initial 0; UniProt P04114 APOB. "Apolipoprotein B(apo B) occurs in the plasma in 2 main isoforms, ApoB48 and ApoB100. ApoB48 is generated when a stop codon (UAA) is created by RNA editing. As a result of the RNA editing, ApoB48 and ApoB100 share a common N-terminal sequence, but ApoB48 lacks ApoB100's C-terminal LDL receptor binding region. In fact, ApoB48 is so called because it constitutes 48% of the sequence for ApoB100. ApoB 48 is a unique protein to chylomicrons from the small intestine. After most of the lipids in the chylomicron have been absorbed, ApoB48 returns to the liver as part of the chylomicron remnant, where
- VLDL: symbol species_20; in default; initial 0; CHEBI:39027. Very low-density lipoprotein (VLDL) is one of the two main TG (triglyceride or triacylglycerol) carrying lipoproteins, which are spheroidal macromolecular complexes responsible for transporting lipids through plasma.
- 43.4.1: symbol species_21; in default; initial 0; OMIM:205400. Tangier disease (ABCA1)
- 43.2.3
43.1.4: symbol species_22; in default; initial 0
- 43.2.1: symbol species_23; in default; initial 0; OMIM:200100. Abetalipoproteinemia (MTP)
- 43.2.2 [default]: symbol species_24; initial 0; OMIM:144010. Hypobetalipoproteinemia (APOB)
- Remnant: symbol species_25; in default; initial 0
- HDL3: symbol species_26; in default; initial 0
- 43.4.3
43.4.4: symbol species_27; in default; initial 0
- SR-B1: symbol species_28; in Liver; initial 0; UniProt Q8WTV0 SCARB1. AKA SCARB1; Receptor for HDL, mediating selective uptake of cholesteryl ether and HDL-dependent cholesterol efflux.
- MTP: symbol species_29; in default; initial 0; UniProt P55157 MTTP. "Catalyzes the transport of triglyceride, cholesteryl ester, and phospholipid between phospholipid surfaces. Required for the secretion of plasma lipoproteins that contain apolipoprotein B." [https://www.uniprot.org/uniprot/P55157]
- LDLRAP1: symbol species_30; in Liver; initial 0; UniProt Q5SW96 LDLRAP1. AKA Low density lipoprotein receptor adapter protein 1; ARH1 "Adapter protein (clathrin-associated sorting protein (CLASP)) required for efficient endocytosis of the LDL receptor (LDLR) in polarized cells such as hepatocytes and lymphocytes, but not in non-polarized cells (fibroblasts). May be required for LDL binding and internalization but not for receptor clustering in coated pits. May facilitate the endocytocis of LDLR and LDLR-LDL complexes from coated pits by stabilizing the interaction between the receptor and the structural components of the pits. May also be involved in the internaliz
- HL: symbol species_31; in default; initial 0; UniProt Q9Y5X9 LIPG. EC 3.1.1.3 aka LIPC
- C-II [default]: symbol species_32; initial 0; UniProt P02655 APOC2. AKA Apolipoprotein C2; cofactor for lipoprotein lipase (LPL) enzyme.
- Cholesterol [default]: symbol species_33; initial 0; CHEBI:16113
- LPL: symbol species_34; in default; initial 0; Ensembl ENSG00000175445
- LDL: symbol species_35; in default; initial 0; CHEBI:39026. Low-density lipoprotein (LDL) is one of the two main cholesterol carrying lipoproteins, which are spheroidal macromolecular complexes responsible for transporting lipids through plasma.
- apo B-48 [default]: symbol species_36; initial 0; UniProt P04114 APOB. "Apolipoprotein B(apo B) occurs in the plasma in 2 main isoforms, ApoB48 and ApoB100. ApoB48 is generated when a stop codon (UAA) is created by RNA editing. As a result of the RNA editing, ApoB48 and ApoB100 share a common N-terminal sequence, but ApoB48 lacks ApoB100's C-terminal LDL receptor binding region. In fact, ApoB48 is so called because it constitutes 48% of the sequence for ApoB100. ApoB 48 is a unique protein to chylomicrons from the small intestine. After most of the lipids in the chylomicron have been absorbed, ApoB48 returns to the liver as part of the chylomicron remnant, where
- da60c: symbol species_37; in default; initial 0
- e6032: symbol species_38; in default; initial 0
- A-II: symbol species_39; in default; initial 0; UniProt P02652 APOA2. AKA Apolipoprotein A-II
- E [default]: symbol species_40; initial 0; UniProt P02649 APOE. AKA APo E, a ligand for receptor mediated endocytosis.
- LDLR: symbol species_41; in Liver; initial 0; Ensembl ENSG00000130164
- Steroid Biosynthesis
(general overview): symbol species_42; in default; initial 0
- ABCA1: symbol species_43; in default; initial 0; Ensembl ENSG00000165029
- 43.3.2 [default]: symbol species_44; initial 0; OMIM:614025. Hepatic lipase deficiency (LIPC)
- 43.2.2 [default]: symbol species_45; initial 0; OMIM:605019. Hypobetalipoproteinemia (APOB)
- Annexin A2: symbol species_46; in default; initial 0; UniProt P07355 ANXA2
- C-II [default]: symbol species_47; initial 0; UniProt P02655 APOC2. AKA Apolipoprotein C2; cofactor for lipoprotein lipase (LPL) enzyme.
- B100 [default]: symbol species_48; initial 0; UniProt P04114 APOB. "Apoprotein B100 (ApoB-100) is embedded in the outer phospholipid layer of LDL particles." [https://en.wikipedia.org/wiki/LDL_receptor] Synthesized in liver.
- B100 [default]: symbol species_49; initial 0; UniProt P04114 APOB. "Apoprotein B100 (ApoB-100) is embedded in the outer phospholipid layer of LDL particles." [https://en.wikipedia.org/wiki/LDL_receptor] Synthesized in liver.
- 43.3.1: symbol species_50; in default; initial 0; OMIM:143470. Cholesteryl ester transfer protein deficiency (CETP)
- PCSK9: symbol species_51; in default; initial 0; Ensembl ENSG00000169174
- Cholesterol [default]: symbol species_52; initial 0; CHEBI:16113
- LDL-receptor: symbol species_53; in default; initial 0; UniProt P01130 LDLR
- 43.6.2: symbol species_54; in default; initial 0; OMIM:107741. Dysbetalipoproteinemia (APOE)
- cbbd7: symbol species_55; in Cholesterol pool; initial 0
- species_56: in default; initial 0
- 43.3.3: symbol species_57; in default; initial 0; OMIM:601040. Scavenger receptor B1 deficiency (SCARB1)
- HL : symbol species_58; in default; initial 0; UniProt P11150 LIPC. EC 3.1.1.3
- 43.4.2: symbol species_59; in default; initial 0; OMIM:107680. Apolipoprotein A-1 deficiency (APOA1)
- 43.5.2: symbol species_60; in default; initial 0; OMIM:207750. Apolipoprotein C2 deficiency (APOC2)
- A-I [default]: symbol species_61; initial 0; UniProt P02647 APOA1. AKA Apo A-I; activator of lecithin-cholesterol acyl transferase (LCAT).
- LCAT: symbol species_62; in default; initial 0; Ensembl ENSG00000213398. AKA Lecithin-cholesterol acyl transferase
- Classical steroidogenesis
(including diseases): symbol species_63; in default; initial 0
- E [default]: symbol species_64; initial 0; UniProt P02649 APOE. AKA APo E, a ligand for receptor mediated endocytosis.
- Cholesterol [default]: symbol species_65; initial 0; CHEBI:16113
- Oxysterols: symbol species_66; in default; initial 0. "Oxysterols are oxygenated derivatives of cholesterol or its sterol precursors, e.g. 7-dehydrocholesterol (7-DHC) or desmosterol" [ PubMed 27068984]. See https://www.wikipathways.org/index.php/Pathway:WP4346 for mouse version (Human will be created at some point).
- cofactor
Protein1: symbol species_67; in Conversion; initial 0
- A-I [default]: symbol species_68; initial 0; UniProt P02647 APOA1. AKA Apo A-I; activator of lecithin-cholesterol acyl transferase (LCAT).
- Alternative steroidogenesis
(including diseases): symbol species_69; in default; initial 0
- 43.1.2
43.1.1: symbol species_70; in default; initial 0
- 43.3.2 [default]: symbol species_71; initial 0; OMIM:614025. Hepatic lipase deficiency (LIPC)
- CETP: symbol species_72; in default; initial 0; Ensembl ENSG00000087237

Reactions
1. a02a4 (biochemical reaction): e2a67 => ab814 + 43.3.2 [default] (species_44)
   catalyst: HL 
   rhea 12046, PMID 11717312
2. idf0c2e3ad: PCSK9 => VLDL
   PMID 18039658
3. id7a3039f6: e6032 => Nuclear hormone receptors
(involved in sterol metabolism)
   Oxysterols and Bile acids are activators of nuclear hormone receptors, which are involved in sterol metabolism.
4. d3934 (catalysis): LDLRAP1 => 43.1.5
5. db8bd (catalysis): apo B-48 [default] (species_19) => 43.2.2 [default] (species_45)
6. ide571e679 (biochemical reaction): HDL2 => HDL3 + 43.4.3
43.4.4
   catalyst: LCAT
7. id91aacfc3 (biochemical reaction): Remnant => Remnant receptor
8. e19c8 (catalysis): B100 [default] (species_9) => 43.2.2 [default] (species_24)
9. b5cf8 (catalysis): A-I [default] (species_68) => 43.4.2
10. d7069 (catalysis): C-II [default] (species_47) => 43.5.2
11. id94bd6c4 (biochemical reaction): SR-B1 => HDL3
12. id56204ee1 (biochemical reaction): Chyclomicron => Remnant
   catalyst: LPL
13. id100161b9 (catalysis): PCSK9 => 43.2.3
43.1.4
14. idafce192 (biochemical reaction): Intestine
 => Chyclomicron + 43.2.1
   catalyst: MTP
   PMID 23475612, PMID 26224785, PMID 25108285, PMID 22236406, PMID 8939939
15. id10ce9d03 (catalysis): Cholesterol [default] (species_12) => ab550
   Cholesterol is the precursor for steroid hormones.
16. id9b79643f: B100 [default] (species_48) => LDL-receptor + cbbd7
17. f8ceb: PCSK9 => A-II
   PMID 18039658
18. id7417e119 (biochemical reaction): ab814 => LDLR
19. a6710 (catalysis): LDLR => 43.1.2
43.1.1
20. idd9cbf02b: PCSK9 => LDLR
   PMID 17215125
21. iddcf88dc3 (biochemical reaction): species_56 => HDL2 + 43.3.1
   catalyst: CETP
22. ideb2222c1 (biochemical reaction): Intestine
 => HDL3
23. id76d8bd1c (biochemical reaction): Cell => HDL3 + 43.4.1
   catalyst: ABCA1
24. id444e240b (biochemical reaction): HDL3 => HDL2 + 43.3.2 [default] (species_71)
   catalyst: HL
   rhea 38497, PMID 23066022
25. id87db2526: LDLRAP1 => LDLR
26. idcebb4f45 (biochemical reaction): HDL2 => SR-B1
27. f16ca (catalysis): Cholesterol [default] (species_33) => Vit. D pathway
   Cholesterol is the precursor for Vitamin D.
28. idcc399a35 (biochemical reaction): da60c => e2a67
   catalyst: LPL
29. ida765c91: Annexin A2 => PCSK9
   PMID 24808179
30. f47b8 (catalysis): B100 [default] (species_48) => 43.1.3
31. f66be (catalysis): SR-B1 => 43.3.3
32. e9b02 (catalysis): E [default] (species_4) => 43.6.2
33. f1eb8: PCSK9 => E [default] (species_11)
   PMID 18039658
34. id9179eec7 (biochemical reaction): HDL2 => da60c
35. f4a63 (catalysis): Cholesterol [default] (species_65) => e6032
   Cholesterol is the precursor for Oxysterols and Bile acids.
36. idaa974573 (biochemical reaction): LDLR => da60c + 43.2.1
   catalyst: MTP
   PMID 23475612, PMID 26224785, PMID 25108285, PMID 22236406, PMID 8939939

This is WP4522 (SBML model, repository egonw/lipidmaps-wp-curation).



This pathway shows genetic disorders related to lipoprotein metabolism. Two plasmalipoproteins, LDL and HDL, and one plasma lipid, triglyceride (TG), play an important role in this pathway. Hydrophobic lipids and fat-soluble vitamins are normally transported to the site of their uptake by transporters called lipoproteins, and any deregulation of the plasma concentrations of these proteins can cause dyslipidemias. Disorders resulting from an enzyme deficiency are highlighted in pink. More details on the composition of the various lipoproteins in this pathway are visualised in [https://www.wikipathways.org/index.php/Pathway:WP3601].
This pathway was inspired by Chapter 43 of the book of Blau (ISBN 3642403360 (978-3642403361)).
[STIMULATION:id87db2526] Invalid interaction type. [STIMULATION:id7a3039f6] Invalid interaction type. [MODIFICATION:f8ceb] Invalid interaction type. [MODIFICATION:f1eb8] Invalid interaction type. [MODIFICATION:idf0c2e3ad] Invalid interaction type. [ARROW:fb97c] Invalid interaction type "ARROW" as an output from reaction. [ARROW:efcd3] Invalid interaction type "ARROW" as an output from reaction. [ARROW:aced1] Invalid interaction type "ARROW" as an output from reaction. [ARROW:c1bc8] Invalid interaction type "ARROW" as an output from reaction. [ARROW:c4a1f] Invalid interaction type "ARROW" as an output from reaction. [ARROW:id9d374fe4] Invalid interaction type "ARROW" as an output from reaction. [ARROW:c8487] Invalid interaction type "ARROW" as an output from reaction. [ARROW:cff8c] Invalid interaction type "ARROW" as an output from reaction. [Label:e1132] Label cannot be part of reaction. Tranforming to Unknown [Label:cb2e7] Label cannot be part of reaction. Tranforming to Unknown [Label:a891c] Label cannot be part of reaction. Tranforming to Unknown [Label:b792f] Label cannot be part of reaction. Tranforming to Unknown [Label:a72da] Label cannot be part of reaction. Tranforming to Unknown [Label:a0bf7] Label cannot be part of reaction. Tranforming to Unknown [Label:ec9f4] Label cannot be part of reaction. Tranforming to Unknown [Label:e932c] Label cannot be part of reaction. Tranforming to Unknown [Label:c49bb] Label cannot be part of reaction. Tranforming to Unknown [Label:bd09a] Label cannot be part of reaction. Tranforming to Unknown [Label:e7e8d] Label cannot be part of reaction. Tranforming to Unknown [Label:ce526] Label cannot be part of reaction. Tranforming to Unknown [Label:e941a] Label cannot be part of reaction. Tranforming to Unknown [Label:ed33b] Label cannot be part of reaction. Tranforming to Unknown [Cell:fddb5] Shape can not be part of reaction. Tranforming to Unknown [:bf0f8] Shape can not be part of reaction. Tranforming to Unknown [Intestine :e7489] Shape can not be part of reaction. Tranforming to Unknown [:ff771] OVAL cannot be part of a complex. Skipping. [:c4e24] OVAL cannot be part of a complex. Skipping. [:a462e] OVAL cannot be part of a complex. Skipping. [:e4f87] OVAL cannot be part of a complex. Skipping. [Sarcoplasmic Reticulum:Cholesterol pool:e881e] SACROPLASMIC_RETICULUM cannot be part of a complex. Skipping. [:cf0ce] OVAL cannot be part of a complex. Skipping. [:bd933] OVAL cannot be part of a complex. Skipping. [HeterodimerAssociationReaction:idd9cbf02b] Reaction should contain at least 2 reactants. GraphId: idd9cbf02b [HeterodimerAssociationReaction:id9b79643f] Reaction should contain at least 2 reactants. GraphId: id9b79643f [Complex:b4fd5] Empty element is invalid [Complex:ec9af] Empty element is invalid [Complex:e919d] Empty element is invalid [Complex:a1239] Empty element is invalid [Complex:c95e7] Empty element is invalid [BiopaxReference:e64] Publication type is not supported.